Regulon: NsrR regulon
Organism: Ralstonia pickettii 12J
Source: RegPrecise 3
Regulator type: Transcription factor
Regulation mode: repressor
Size: 9 genes in 5 operons
Method: comparative genomics reconstruction; positions are relative to the first gene's start codon
Biological process: Nitrosative stress response
Effector: Nitric oxide
Regulator family: Rrf2
Regulator locus tag: Rpic_3608
Regulog: NsrR - Ralstonia

Regulated operons:
- PF10006-norB. Sites: CAAGCATCTGATATACATC at -101 (score 4.3); GTTGCATCCTTAATGCATC at -51 (score 5). Genes: PF10006 (Rpic_4014): hypothetical protein, PF10006; norB (Rpic_4013): Nitric-oxide reductase (EC 1.7.99.7), quinol-dependent.
- nsrR. Site: TATGCGTGAAATATGCAAC at -218 (score 3.6). Genes: nsrR (Rpic_3608): Nitrite-sensitive transcriptional repressor NsrR.
- hmp-nnrS. Site: GTTGCATATTTCACGCATA at -32 (score 3.6). Genes: hmp (Rpic_3609): Flavohemoprotein (Hemoglobin-like protein) (Flavohemoglobin) (Nitric oxide dioxygenase) (EC 1.14.12.17); nnrS (Rpic_3610): NnrS protein involved in response to NO.
- nirK-PF03781-PF02630. Sites: GATGCATTAAGGATGCAAC at -241 (score 5); GATGTATATCAGATGCTTG at -191 (score 4.3). Genes: nirK (Rpic_4015): Copper-containing nitrite reductase (EC 1.7.2.1); PF03781 (Rpic_4016): Probable signal peptide protein, PF03781; PF02630 (Rpic_4017): electron transport protein SCO1/SenC.
- PHG233. Site: GATGTATTGTCAATGCATG at -102 (score 5.5). Genes: PHG233 (Rpic_2508): Hemerythrin HHE cation binding domain protein.
